A lipid-related gene of Mus musculus (LIPID MAPS Proteome Database).

Function: May play an role in the regulation of Ins(1,4,5)P3 around the endoplasmic reticulum. {ECO:0000269 PubMed:10581172}.
Similarity: Contains 1 C2 domain. {ECO:0000255 PROSITE- ProRule:PRU00041}.
Similarity: Contains 1 PH domain. {ECO:0000255 PROSITE- ProRule:PRU00145}.
Similarity: Contains 1 PI-PLC X-box domain. {ECO:0000255 PROSITE- ProRule:PRU00270}.
Similarity: Contains 1 PI-PLC Y-box domain. {ECO:0000255 PROSITE- ProRule:PRU00271}.
Subcellular Location: Cytoplasm {ECO:0000269 PubMed:10581172}. Note=Predominantly localized to perinuclear areas in both myoblast and myotube C2C12 cells.
Tissue Specificity: Ubiquitously expressed, with a strong expression in skeletal muscle. {ECO:0000269 PubMed:10581172}.
GO function: calcium ion binding (IEA); GABA receptor binding (ISO); phosphatidylinositol phospholipase C activity (IEA); signal transducer activity (IEA)
GO process: B-1a B cell differentiation (IMP); B cell proliferation involved in immune response (IMP); gamma-aminobutyric acid signaling pathway (IGI); intracellular signal transduction (IEA); lipid metabolic process (IEA); negative regulation of B cell receptor signaling pathway (IMP); positive regulation of receptor binding (IGI); regulation of peptidyl-serine phosphorylation (IGI); regulation of synaptic transmission, GABAergic (IGI)
GO component: cytoplasm (IEA)
Domains: C2 domain; EF-hand domain pair; Inactive phospholipase C-like protein 2; PLC-like phosphodiesterase, TIM beta/alpha-barrel domain; Phosphoinositide phospholipase C family; Phospholipase C, phosphatidylinositol-specific , X domain; Phospholipase C, phosphatidylinositol-specific, Y domain; Phospholipase C, phosphoinositol-specific, EF-hand-like; Pleckstrin homology domain; Pleckstrin homology-like domain

This is Plcl2, phospholipase C-like 2 (Mus musculus).